Candidate Homo sapiens genes, from OCR of the figure and alias matching: ACMSD, COCH, QPRT, NAMPT, NRK

Caption: The first step of the NAD+de novo biosynthesis is the conversion of tryptophan into N-formylkynurenine through an enzymatic reaction catalyzed by either indoleamine 2,3-dioxygenase (IDO) or tryptophan 2,3-dioxygenase (TDO). N-Formylkynurenine is then converted in four successive enzymatic reactions into α-Amino-β-carboxymuconate-ε-semialdehyde (ACMS), which can undergo either enzymatic conversion directed to total oxidation or spontaneous cyclization to quinolinic acid. The following step is the formation of nicotinic acid mononucleotide (NAMN) through the quinolinate phosphoribosyltransferase (QPRT) activity. NAMN is then transformed to nicotinic acid adenine dinucleotide (NAAD) by the nicotinamide mononucleotide adenylyltransferase (NMNAT) enzymes. The final step in the biosynthesis of NAD+ is the amidation of NAAD by the NAD synthase enzyme. NAD+ is also synthesized through the NAD+ salvage pathway from its precursors NA, NAM, or NR. From NA, the first step in NAD+synthesis is catalyzed by nicotinic acid phosphoribosyltransferase (NAPT) and leads to the formation of NAMN. Similarly, NAM is converted by nicotinamide phosphoribosyltransferase (NAMPT), forming NMN, which is also the product of phosphorylation of NR by nicotinamide riboside kinase (NRK). Both NAMN and NMN are then converted by NMNAT, after which the NAMN-derived NAAD requires the final amidation through NAD synthase.
Paper: NAD+ metabolism, a therapeutic target for age-related metabolic disease. Laurent Mouchiroud, et al. Crit Rev Biochem Mol Biol. ;48(4):10.3109/10409238.2013.789479. PMC3858599, F1
Pathway figure: NAD+ metabolism, a therapeutic target for age-related metabolic disease
